EC 3.2.1.B28: Pyrococcus furiosus beta-glycosidase (BRENDA) (part 2 of 3)

Park, S.; Alli, I.; Park, K.; Oh, B.; Lee, B. Mutation studies in the active site of beta-glycosidase from Pyrococcus furiosus DSM 3638 (2013), Protein Pept. Lett., 20, 107-114.
Organisms: Pyrococcus furiosus
Protein: PF0356 (Q8U3U9)
Substrates and products: 2-nitrophenyl beta-D-glucopyranoside + H2O -> 2-nitrophenol + D-glucopyranose; 4-nitrophenyl beta-D-glucopyranoside + H2O -> 4-nitrophenol + D-glucopyranose; 4-nitrophenyl beta-D-mannopyranoside + H2O -> 4-nitrophenol + beta-D-mannopyranose; cellobiose + H2O -> 2 beta-D-glucose; lactose + H2O -> D-glucose + D-galactose
KM: 0.01 mM for lactose (pH 5.0, 95°C, mutant enzyme Q77R/Q150W); 0.02 mM for 4-nitrophenyl beta-D-glucopyranoside (pH 5.0, 95°C, mutant enzyme Q77R/Q150W); 0.03 mM for lactose (pH 5.0, 95°C, mutant enzyme Q150W); 0.03 mM for 4-nitrophenyl beta-D-mannopyranoside (pH 5.0, 95°C, mutant enzyme Q77R/Q150W); 0.04 mM for cellobiose (pH 5.0, 95°C, mutant enzyme Q77R/Q150W); 0.05 mM for 4-nitrophenyl beta-D-glucopyranoside (pH 5.0, 95°C, mutant enzyme Q150W); 0.05 mM for 4-nitrophenyl beta-D-mannopyranoside (pH 5.0, 95°C, mutant enzyme Q150W); 0.1 mM for 2-nitrophenyl beta-D-glucopyranoside (pH 5.0, 95°C, mutant enzyme Q77R/Q150W); 0.3 mM for 2-nitrophenyl beta-D-glucopyranoside (pH 5.0, 95°C, mutant enzyme Q150W); 0.38 mM for cellobiose (pH 5.0, 95°C, mutant enzyme Q150W)
kcat: 0.03 s-1 for lactose (pH 5.0, 95°C, mutant enzyme Q150W); 0.03 s-1 for lactose (pH 5.0, 95°C, mutant enzyme Q77R/Q150W); 0.05 s-1 for 4-nitrophenyl beta-D-glucopyranoside (pH 5.0, 95°C, mutant enzyme Q77R/Q150W); 0.1 s-1 for cellobiose (pH 5.0, 95°C, mutant enzyme Q77R/Q150W); 0.11 s-1 for 4-nitrophenyl beta-D-mannopyranoside (pH 5.0, 95°C, mutant enzyme Q77R/Q150W); 0.13 s-1 for 4-nitrophenyl beta-D-glucopyranoside (pH 5.0, 95°C, mutant enzyme Q150W); 0.13 s-1 for 4-nitrophenyl beta-D-mannopyranoside (pH 5.0, 95°C, mutant enzyme Q150W); 0.22 s-1 for 2-nitrophenyl beta-D-glucopyranoside (pH 5.0, 95°C, mutant enzyme Q77R/Q150W); 0.67 s-1 for 2-nitrophenyl beta-D-glucopyranoside (pH 5.0, 95°C, mutant enzyme Q150W); 0.74 s-1 for cellobiose (pH 5.0, 95°C, mutant enzyme Q150W)
kcat/KM: 1.36 mM-1 s-1 for lactose (pH 5.0, 95°C, mutant enzyme Q150W); 1.92 mM-1 s-1 for cellobiose (pH 5.0, 95°C, mutant enzyme Q150W); 2.17 mM-1 s-1 for 2-nitrophenyl beta-D-glucopyranoside (pH 5.0, 95°C, mutant enzyme Q77R/Q150W); 2.21 mM-1 s-1 for lactose (pH 5.0, 95°C, mutant enzyme Q77R/Q150W); 2.26 mM-1 s-1 for 2-nitrophenyl beta-D-glucopyranoside (pH 5.0, 95°C, mutant enzyme Q150W); 2.44 mM-1 s-1 for 4-nitrophenyl beta-D-glucopyranoside (pH 5.0, 95°C, mutant enzyme Q150W); 2.71 mM-1 s-1 for cellobiose (pH 5.0, 95°C, mutant enzyme Q77R/Q150W); 2.83 mM-1 s-1 for 4-nitrophenyl beta-D-mannopyranoside (pH 5.0, 95°C, mutant enzyme Q150W); 2.95 mM-1 s-1 for 4-nitrophenyl beta-D-glucopyranoside (pH 5.0, 95°C, mutant enzyme Q77R/Q150W); 3.63 mM-1 s-1 for 4-nitrophenyl beta-D-mannopyranoside (pH 5.0, 95°C, mutant enzyme Q77R/Q150W)
Variants: Q150W (the mutant enzyme has more affinity (Km) towards each substrate but shows lower turnover number (kcat) compared to the wild-type enzyme); Q77R/Q150W (the mutant enzyme has more affinity (Km) towards each substrate but shows lower turnover number (kcat) compared to the wild-type enzyme)
Subunits: x * 57000, SDS-PAGE
Molecular weight: 57000 Da (x * 57000, SDS-PAGE)
pH optimum: 5 (sodium citrate buffer, assay at)
Temperature optimum: 95 °C (assay at)
Cloning: expression in Escherichia coli, mutant enzymes Q150W and Q77R/Q150W
Names used: PFTG

Kaper, T.; Brouns, S.J.; Geerling, A.C.; De Vos, W.M.; Van der Oost, J. DNA family shuffling of hyperthermostable beta-glycosidases (2002), Biochem. J., 368, 461-470.
Organisms: Pyrococcus furiosus
Protein: celB (Q51723)
Substrates and products: 4-nitrophenyl beta-D-galactopyranoside + H2O -> 4-nitrophenol + D-galactose (CelB is a little more active on the galactosides lactose and 4-nitrophenyl beta-D-galactopyranoside than on 4-nitrophenyl beta-D-glucopyranoside, whereas the efficiency of cellobiose hydrolysis is relatively low); 4-nitrophenyl beta-D-glucopyranoside + H2O -> 4-nitrophenol + D-glucopyranose (CelB is a little more active on the galactosides lactose and 4-nitrophenyl beta-D-galactopyranoside than on 4-nitrophenyl beta-D-glucopyranoside, whereas the efficiency of cellobiose hydrolysis is relatively low); cellobiose + H2O -> D-glucose + D-glucose (CelB is a little more active on the galactosides lactose and 4-nitrophenyl beta-D-galactopyranoside than on 4-nitrophenyl beta-D-glucopyranoside, whereas the efficiency of cellobiose hydrolysis is relatively low); lactose + H2O -> D-glucose + D-galactose (CelB is a little more active on the galactosides lactose and 4-nitrophenyl beta-D-galactopyranoside than on 4-nitrophenyl beta-D-glucopyranoside, whereas the efficiency of cellobiose hydrolysis is relatively low)
Inhibitors (-): (5R,6R,7S,8S)-5-(hydroxymethyl)-2-phenyl-5,6,7,8-tetrahydroimidazol[1,2-a]pyridine-6,7,8-triol (inhibits activity with 4-nitrophenyl beta-D-galactopyranoside); D-glucose (inhibits activity with 4-nitrophenyl beta-D-galactopyranoside)
Ki: 0.0000093 mM for (5R,6R,7S,8S)-5-(hydroxymethyl)-2-phenyl-5,6,7,8-tetrahydroimidazol[1,2-a]pyridine-6,7,8-triol (pH 5.0, 70°C, substrate: 4-nitrophenyl beta-D-galactopyranoside); 43 mM for D-glucose (pH 5.0, 70°C, substrate: 4-nitrophenyl beta-D-galactopyranoside)
KM: 0.8 mM for 4-nitrophenyl beta-D-glucopyranoside (pH 5.0, 70°C); 2.6 mM for 4-nitrophenyl beta-D-galactopyranoside (pH 5.0, 70°C); 3.2 mM for cellobiose (pH 5.0, 70°C); 59.8 mM for lactose (pH 5.0, 70°C)
kcat: 37.6 s-1 for cellobiose (pH 5.0, 70°C); 206 s-1 for 4-nitrophenyl beta-D-glucopyranoside (pH 5.0, 70°C); 286 s-1 for lactose (pH 5.0, 70°C); 298 s-1 for 4-nitrophenyl beta-D-galactopyranoside (pH 5.0, 70°C)
kcat/KM: 4.78 mM-1 s-1 for lactose (pH 5.0, 70°C); 11.8 mM-1 s-1 for cellobiose (pH 5.0, 70°C); 115 mM-1 s-1 for 4-nitrophenyl beta-D-galactopyranoside (pH 5.0, 70°C); 258 mM-1 s-1 for 4-nitrophenyl beta-D-glucopyranoside (pH 5.0, 70°C)
Variants: generation of functional glycoside hydrolase hybrids by shuffling of the genes coding for Pyrococcus furiosus CelB and Sulfolobus solfataricus LacS. Generating of thermostable hybrid beta-glycosidases and isolating high-performance variants
pH optimum: 5 (assay at)
Temperature optimum: 70 °C (assay at); 104 °C
Thermal stability: 92 °C (half-life: above 100 min); 104 °C (Tm-value)
Cloning: expression in Escherichia coli
Names used: CelB

Petzelbauer, I.; Nidetzky, B.; Haltrich, D.; Kulbe, K.D. Development of an ultra-high-temperature process for the enzymatic hydrolysis of lactose. I. The properties of two thermostable beta-glycosidases (1999), Biotechnol. Bioeng., 64, 322-332.
Organisms: Pyrococcus furiosus
Protein: celB (Q51723)
Substrates and products: 2-nitrophenyl beta-D-galactopyranoside + H2O -> 2-nitrophenol + beta-D-galactopyranose; lactose + H2O -> D-glucose + D-galactose; the transfer of the galactosyl group from lactose to acceptors such as lactose or D-glucose rather than water is significant and depends on the initial lactose concentration as well as the time-dependent substrate/product ratio during batchwise lactose conversion
Inhibitors (-): D-galactose (measured with lactose as the substrate); D-glucose (measured with 2-nitrophenyl beta-D-galactoside as the substrate)
Ki: 76 mM for D-glucose (pH 5.5, 80°C); 270 mM for D-galactose (pH 5.5, 80°C)
KM: 5.3 mM for 2-nitrophenyl beta-D-galactopyranoside (pH 5.5, 80°C); 107 mM for lactose (pH 5.5, 80°C)
pH optimum: 5.5 (assay at)
Temperature optimum: 80 °C (assay at)
Thermal stability: thermostability is not affected by the presence of Mg2+; 70 °C (t1/2: 60 d); 80 °C (t1/2: about 22 d); 90 °C (t1/2: 3.2 d)
Cloning: expression in Escherichia coli BL21
Application: food industry (the enzyme suitable for hydrolysis of lactose at temperatures at 70-80°C)
Names used: CelB

Petzelbauer, I.; Splechtna, B.; Nidetzky, B. Development of an ultrahigh-temperature process for the enzymatic hydrolysis of lactose. III. Utilization of two thermostable beta-glycosidases in a continuous ultrafiltration membrane reactor and galacto-oligosaccharide formation under steady-state conditions (2002), Biotechnol. Bioeng., 77, 394-404.
Organisms: Pyrococcus furiosus
Protein: celB (Q51723)
Substrates and products: lactose + H2O -> D-glucose + D-galactose
Stability: half-life times of the enzyme in hydrolysis of lactose is carried out at 70°C in a continuous stirred-tank reactor coupled to a 10000 Da cross-flow ultrafiltration module (to recycle the enzyme) is approximately 5 to 7 days
Application: synthesis (a continuous stirred-tank reactor charged with the enzyme and operated at steady-state conditions could be a useful reaction system for the production of galacto-oligosaccharides in which composition is narrower and more easily programmable, in terms of the individual components contained, as compared to the batchwise reaction)
Names used: CelB

Hansson, T.; Adlercreutz, P. The temperature influences the ratio of glucosidase and galactosidase activities of beta-glycosidases (2002), Biotechnol. Lett., 24, 1465-1471.
Organisms: Pyrococcus furiosus
Protein: celB (Q51723)
Substrates and products: 4-nitrophenyl beta-D-galactoside + H2O -> 4-nitrophenol + D-galactose (at 80°C 61% of the activity with 4-nitrophenyl beta-D-glucoside); 4-nitrophenyl beta-D-glucoside + H2O -> 4-nitrophenol + D-glucose
KM: 1.3 mM for 4-nitrophenyl beta-D-galactoside (pH 5.0, 90°C); 2.6 mM for 4-nitrophenyl beta-D-glucoside (pH 5.0, 90°C); 4.6 mM for 4-nitrophenyl beta-D-galactoside (pH 5.0, 70°C); 7.2 mM for 4-nitrophenyl beta-D-galactoside (pH 5.0, 50°C); 9.1 mM for 4-nitrophenyl beta-D-glucoside (pH 5.0, 70°C); 20 mM for 4-nitrophenyl beta-D-glucoside (pH 5.0, 50°C)
Temperature optimum: CelB shows almost constant selcetivity for the glycon part of a donor substrate as the temperature increases. The specificity constant (Vmax/Km) ratio of phenyl-beta-glucoside and phenyl-beta-galactoside substrate decreases only slightly from 2.6 to 2.1 between 50 and 90°C

Hansson, T.; Andersson, M.; Wehtje, E.; Adlercreutz, P. Influence of water activity on the competition between beta-glycosidase-catalysed transglycosylation and hydrolysis in aqueous hexanol (2001), Enzyme Microb. Technol., 29, 527-534.
Organisms: Pyrococcus furiosus
Protein: celB (Q51723)
Substrates and products: 4-nitrophenyl beta-D-galactopyranoside + H2O -> 4-nitrophenol + D-galactose; 4-nitrophenyl beta-D-glucopyranoside + H2O -> 4-nitrophenol + beta-D-glucopyranose; enzyme catalyzes both hydrolysis and transglycosylation of glycosidc substrates. In hexanol/water two-phase systems, hydrolysis is by far the dominating reaction even though the total activity increases. In hexanol containing various amounts of water, the selectivity for the alcohol increases with increasing water activity. This counteracts the effect of higher water concentration and the transglycosylation/hydrolysis ratio increases with increasing water activity; pentyl beta-D-glucopyranoside + H2O -> pentanol + beta-D-glucopyranose
KM: 46 mM for pentyl beta-D-glucopyranoside (pH 5.0, 80°C, 6% water, 94% hexanol)
Organic solvents: hexanol (enzyme catalyzes both hydrolysis and transglycosylation of glycosidc substrates. In hexanol/water two-phase systems, hydrolysis is by far the dominating reaction even though the total activity increases. In hexanol containing various amounts of water, the selectivity for the alcohol increases with increasing water activity. This counteracts the effect of higher water concentration and the transglycosylation/hydrolysis ratio increases with increasing water activity)

Shin, K.C.; Nam, H.K.; Oh, D.K. Hydrolysis of flavanone glycosides by beta-glucosidase from Pyrococcus furiosus and its application to the production of flavanone aglycones from citrus extracts. (2013), J. Agric. Food Chem., 61, 11532-11540.
Organisms: Pyrococcus furiosus
Protein: celB (Q51723)
Substrates and products: diosmin + H2O -> diosmetin + rutinose; hesperidin + H2O -> hesperetin + rutinose; naringin + H2O -> naringenin + rutinose; narirutin + H2O -> naringenin + neohesperidose; neohesperidin + H2O -> hesperetin + neohesperidose; neoponcirin + H2O -> isosakuranetin + rutinose; poncirin + H2O -> isosakuranetin + neohesperidose; rutin + H2O -> quercetin + rutinose
Inhibitors (-): 1-methyl-1-butanol (10% (v/v), about% inhibition); 2-propanol (10% (v/v), about% inhibition); acetone (10% (v/v), about% inhibition); DMSO (10% (v/v), about% inhibition); ethanol (10% (v/v), about 50% inhibition); formate (10% (v/v), about% inhibition); Isopropanol (10% (v/v), about% inhibition); methanol (10% (v/v), about% inhibition)
KM: 1.6 mM for hesperidin (pH 5.5, 95°C); 1.7 mM for naringin (pH 5.5, 95°C); 3.7 mM for narirutin (pH 5.5, 95°C); 4.6 mM for neohesperidin (pH 5.5, 95°C)
kcat: 27.7 s-1 for naringin (pH 5.5, 95°C); 68.4 s-1 for hesperidin (pH 5.5, 95°C); 74.1 s-1 for narirutin (pH 5.5, 95°C); 84.8 s-1 for neohesperidin (pH 5.5, 95°C)
kcat/KM: 16.5 mM-1 s-1 for naringin (pH 5.5, 95°C); 18.5 mM-1 s-1 for neohesperidin (pH 5.5, 95°C); 19.8 mM-1 s-1 for narirutin (pH 5.5, 95°C); 42.1 mM-1 s-1 for hesperidin (pH 5.5, 95°C)
Specific activity: 0.011 µmol/min/mg (substrate: rutin, pH 5.5, 95°C); 0.081 µmol/min/mg (substrate: neoponcirin, pH 5.5, 95°C); 0.085 µmol/min/mg (substrate: diosmin, pH 5.5, 95°C); 0.091 µmol/min/mg (substrate: poncirin, pH 5.5, 95°C); 0.102 µmol/min/mg (substrate naringin, pH 5.5, 95°C); 0.103 µmol/min/mg (substrate: neohesperidin, pH 5.5, 95°C); 0.153 µmol/min/mg (substrate: narirutin, pH 5.5, 95°C); 0.172 µmol/min/mg (substrate: hesperidin, pH 5.5, 95°C)
Subunits: x * 56000, SDS-PAGE; x * 55488, calculated from sequence
Molecular weight: 55488 Da (x * 55488, calculated from sequence); 56000 Da (x * 56000, SDS-PAGE)
pH optimum: 5.5 (substrate: hesperidin)
pH range: 4.5-6.5 (pH 4.5: about 50% of maximal activity, pH 6.5: about 60% of maximal activity, substrate: hesperidin)
Temperature optimum: 95 °C
Temperature range: 75-95 °C (the activity increases from 75°C to 95°C, activity at 75°C is about 40% of the activity at 95°C, substrate: hesperidin)
Thermal stability: 75 °C (half-life: 637 h); 80 °C (half-life: 392 h); 85 °C (half-life: 235 h); 90 °C (half-life: 138 h); 95 °C (half-life: 88 h)
Cloning: expression in Escherichia coli
Application: the enzyme converts flavanone glycoside to flavanone aglycone via a one-step reaction. It may be useful in the production of the flavanone aglycones naringenin and hesperetin from flavanone glycosides in citrus extracts

Nakabayashi, M.; Kataoka, M.; Watanabe, M.; Ishikawa, K. Monomer structure of a hyperthermophilic beta-glucosidase mutant forming a dodecameric structure in the crystal form (2014), Acta Crystallogr. Sect. F, 70, 854-859.
Organisms: Pyrococcus furiosus
Protein: celB (Q51723)
Variants: a mutant lacks the C-terminal 23 residues and includes six substitutive mutations R170A, R220A, Y227F, F447S, R448V and E449K forms a unique dodecameric structure consisting of two hexameric rings in the asymmetric unit of the crystal. The lack of the C-terminal region does not affect the activity of the enzyme, but disrupts its oligomeric state and hyperthermostability
Subunits: dodecamer (a monomeric form of the enzyme is constructed by removing the C-terminal region of the enzyme (the mutant lacks the C-terminal 23 residues and includes six substitutive mutations R170A, R220A, Y227F, F447S, R448V and E449K). The mutant enzyme forms a unique dodecameric structure consisting of two hexameric rings in the asymmetric unit of the crystal); monomer (a monomeric form of the enzyme is constructed by removing the C-terminal region of the enzyme (the mutant lacks the C-terminal 23 residues and includes six substitutive mutations R170A, R220A, Y227F, F447S, R448V and E449K). The mutant enzyme forms a unique dodecameric structure consisting of two hexameric rings in the asymmetric unit of the crystal); tetramer (the native enzyme forms a stable tetrameric structure)
Thermal stability: 75-80 °C (the mutant enzyme that lacks the C-terminal 23 residues and includes six substitutive mutations R170A, R220A, Y227F, F447S, R448V and E449K is immediately inactivated between 75 and 80°C); 85 °C (wild-type enzyme is stable beyond 85°C); 110 °C (Tm-value of wild-type enzyme)
Crystal structure: hanging-drop vapour-diffusion method, a monomeric form of the enzyme is constructed by removing the C-terminal region (the mutant lacks the C-terminal 23 residues and includes six substitutive mutations R170A, R220A, Y227F, F447S, R448V and E449K) of the enzyme and its crystal structure is solved at a resolution of 2.8 A in space group
Cloning: recombinant mutant that lacks the C-terminal 23 residues and includes six substitutive mutations R170A, R220A, Y227F, F447S, R448V and E449Kis expressed in Escherichia coli BL21
Names used: BGLPf

Kado, Y.; Inoue, T.; Ishikawa, K. Structure of hyperthermophilic beta-glucosidase from Pyrococcus furiosus (2011), Acta Crystallogr. Sect. F, 67, 1473-1479.
Organisms: Pyrococcus furiosus
Protein: celB (Q51723)
Crystal structure: to 2.35 A resolution. There is one tetramer in the asymmetric unit and the dimeric molecule exhibits a structure that is stable towards sodium dodecyl sulfate even after boiling at 368 K. The elongation at the C-terminal end forms a hydrophobic patch at the dimer interface that might contribute to hyperthermostability
Names used: Bgl; CelB

Splechtna, B.; Petzelbauer, I.; Kuhn, B.; Kulbe, K.D.; Nidetzky, B. Hydrolysis of lactose by beta-glycosidase CelB from hyperthermophilic archaeon Pyrococcus furiosus: comparison of hollow-fiber membrane and packed-bed immobilized enzyme reactors for continuous processing of ultrahigh temperature-treated skim milk (2002), Appl. Biochem. Biotechnol., 98-100, 473-88.
Organisms: Pyrococcus furiosus
Protein: celB (Q51723)
Substrates and products: lactose + H2O -> D-glucose + D-galactose
Cloning: expression in Escherichia coli
Application: synthesis (expression of CleB gene in Escherichia coli gives approx 100000 U of enzyme activity/l of culture medium after 8 h of growth); synthesis (hydrolysis of lactose in UHT skim milk at 70°C using CelB covalently attached onto Eupergit C in yields of 80%, and in a packed-bed immobilized enzyme reactor. The packed-bed reactor is about 10fold more stable and gives about the same productivity at 80% substrate conversion as the hollow-fiber reactor at 60% substrate conversion. The marked difference in the stability of free and immobilized CelB seems to reflect mainly binding of the soluble enzyme to the membrane surface of the hollow-fiber module. Microbial contamination of the reactors did not occur during reaction times of up to 39 d)
Names used: CelB

Yoo, M.H.; Yeom, S.J.; Park, C.S.; Lee, K.W.; Oh, D.K. Production of aglycon protopanaxadiol via compound K by a thermostable beta-glycosidase from Pyrococcus furiosus (2011), Appl. Microbiol. Biotechnol., 89, 1019-1028.
Organisms: Pyrococcus furiosus
Protein: celB (Q51723)
Substrates and products: 2-nitrophenyl beta-D-galactopyranoside + H2O -> 2-nitrophenol + D-galactose; 2-nitrophenyl beta-D-glucopyranoside + H2O -> 2-nitrophenol + D-glucose; 4-nitrophenyl alpha-L-arabinofuranoside + H2O -> 4-nitrophenol + L-arabinose; 4-nitrophenyl alpha-L-arabinopyranoside + H2O -> 4-nitrophenol + L-arabinose; 4-nitrophenyl beta-D-galactopyranoside + H2O -> 4-nitrophenol + D-galactose; 4-nitrophenyl beta-D-glucopyranoside + H2O -> 4-nitrophenol + D-glucose; ginsenoside Rb1 + 4 H2O -> protopanaxadiol aglycone + 4 D-glucopyranose; ginsenoside Rb2 + 4 H2O -> protopanaxadiol aglycone + 3 D-glucopyranose + L-arabinopyranose; ginsenoside Rc + 4 H2O -> protopanaxadiol aglycone + 3 D-glucopyranose + L-arabinopyranose; ginsenoside Rd + 3 H2O -> protopanaxadiol aglycone + 3 D-glucopyranose; enzyme converts ginsenosides Rb1, Rb2, Rc, and Rd to protopanaxadiol aglycone via compound K
Specific activity: 0.08 µmol/min/mg (substrate ginsenoside Rc, pH 5.5, 95°C); 0.55 µmol/min/mg (substrate ginsenoside Rb2, pH 5.5, 95°C); 4.5 µmol/min/mg (substrate 4-nitrophenyl alpha-L-arabinofuranoside, pH 5.5, 95°C); 4.5 µmol/min/mg (substrate ginsenoside Rb1, pH 5.5, 95°C); 5.5 µmol/min/mg (substrate ginsenoside Rd, pH 5.5, 95°C); 15 µmol/min/mg (substrate 4-nitrophenyl alpha-L-arabinopyranoside, pH 5.5, 95°C); 529 µmol/min/mg (substrate 2-nitrophenyl beta-D-galactopyranoside, pH 5.5, 95°C); 561 µmol/min/mg (substrate 4-nitrophenyl beta-D-galactopyranoside, pH 5.5, 95°C); 828 µmol/min/mg (substrate 2-nitrophenyl beta-D-glucopyranoside, pH 5.5, 95°C); 912 µmol/min/mg (substrate 4-nitrophenyl beta-D-glucopyranoside, pH 5.5, 95°C)
Subunits: x * 55500, SDS-PAGE, x * 55488, calculated
Molecular weight: 55488 Da (x * 55500, SDS-PAGE, x * 55488, calculated); 55500 Da (x * 55500, SDS-PAGE, x * 55488, calculated)
pH optimum: 5.5
pH range: 5-6 (more than 80% of maximum activity)
Temperature optimum: 95 °C
Thermal stability: 95 °C (half-life 68 h)
Application: synthesis (beta-glycosidase converts ginsenosides Rb1, Rb2, Rc, and Rd to protopanaxadiol aglycone via compound K. With increases in the enzyme activity, the productivities increase. The substrate concentration is optimal at ginsenoside Rd or 10% (w/v) ginseng root extract. 4 mM of ginsenoside Rd is converted to 3.3 mM compound K with a yield of 82.5% (mol/mol) and a productivity of 2010 mg per l and h at 1 h and is hydrolyzed completely to the aglycone with 364 mg per l and h after 5 h)
Names used: CelB

Lebbink, J.H.; Kaper, T.; Bron, P.; van der Oost, J.; de Vos, W.M. Improving low-temperature catalysis in the hyperthermostable Pyrococcus furiosus beta-glucosidase CelB by directed evolution (2000), Biochemistry, 39, 3656-3665.
Organisms: Pyrococcus furiosus
Protein: celB (Q51723)
Substrates and products: 4-nitrophenyl beta-D-galactopyranoside + H2O -> 4-nitrophenol + D-galactopyranose; 4-nitrophenyl beta-D-glucopyranoside + H2O -> 4-nitrophenol + D-glucopyranose; cellobiose + H2O -> 2 D-glucose; lactose + H2O -> D-glucose + D-galactose
KM: 0.42 mM for 4-nitrophenyl beta-D-glucopyranoside (wild-type, pH 4.8, 90°C); 0.53 mM for 4-nitrophenyl beta-D-glucopyranoside (wild-type, pH 4.8, 20°C); 0.57 mM for 4-nitrophenyl beta-D-glucopyranoside (mutant T371A, pH 4.8, 20°C); 0.7 mM for 4-nitrophenyl beta-D-galactopyranoside (wild-type, pH 4.8, 20°C); 0.92 mM for 4-nitrophenyl beta-D-glucopyranoside (mutant M424V, pH 4.8, 20°C); 1.1 mM for 4-nitrophenyl beta-D-glucopyranoside (mutant N4515S, pH 4.8, 20°C); 1.2 mM for 4-nitrophenyl beta-D-galactopyranoside (mutant N4515S, pH 4.8, 20°C); 1.3 mM for 4-nitrophenyl beta-D-glucopyranoside (mutant A419T, pH 4.8, 20°C); 1.3 mM for 4-nitrophenyl beta-D-galactopyranoside (mutant T371A, pH 4.8, 20°C); 1.4 mM for 4-nitrophenyl beta-D-glucopyranoside (mutant N4515S, pH 4.8, 90°C); 2-3 mM for cellobiose (wild-type, pH 4.8, 20°C); 3.4 mM for 4-nitrophenyl beta-D-galactopyranoside (mutant M424V, pH 4.8, 20°C); 4.5 mM for 4-nitrophenyl beta-D-galactopyranoside (mutant A419T, pH 4.8, 20°C); 5 mM for 4-nitrophenyl beta-D-galactopyranoside (wild-type, pH 4.8, 90°C); 8.5 mM for 4-nitrophenyl beta-D-galactopyranoside (mutant N4515S, pH 4.8, 90°C); 11 mM for cellobiose (mutant T371A, pH 4.8, 20°C); 14 mM for cellobiose (wild-type, pH 4.8, 90°C); 16 mM for cellobiose (mutant M424V, pH 4.8, 20°C); 20 mM for cellobiose (mutant N4515S, pH 4.8, 20°C); 25 mM for cellobiose (mutant A419T, pH 4.8, 20°C); 38 mM for cellobiose (mutant N4515S, pH 4.8, 90°C); 52 mM for lactose (mutant T371A, pH 4.8, 20°C); 52 mM for lactose (wild-type, pH 4.8, 20°C); 83 mM for lactose (mutant A419T, pH 4.8, 20°C); 95 mM for lactose (mutant N4515S, pH 4.8, 20°C); 97 mM for lactose (mutant M424V, pH 4.8, 20°C); 120 mM for lactose (wild-type, pH 4.8, 90°C); 220 mM for lactose (mutant N4515S, pH 4.8, 90°C)
kcat: 4.2 s-1 for 4-nitrophenyl beta-D-galactopyranoside (mutant N4515S, pH 4.8, 20°C); 9.1 s-1 for 4-nitrophenyl beta-D-galactopyranoside (wild-type, pH 4.8, 20°C); 11 s-1 for 4-nitrophenyl beta-D-galactopyranoside (mutant T371A, pH 4.8, 20°C); 12 s-1 for 4-nitrophenyl beta-D-galactopyranoside (mutant M424V, pH 4.8, 20°C); 13 s-1 for lactose (wild-type, pH 4.8, 20°C); 13 s-1 for 4-nitrophenyl beta-D-glucopyranoside (wild-type, pH 4.8, 20°C); 14 s-1 for 4-nitrophenyl beta-D-galactopyranoside (mutant A419T, pH 4.8, 20°C); 15 s-1 for lactose (mutant A419T, pH 4.8, 20°C); 15 s-1 for cellobiose (mutant T371A, pH 4.8, 20°C); 16 s-1 for cellobiose (wild-type, pH 4.8, 20°C); 17 s-1 for lactose (mutant T371A, pH 4.8, 20°C); 18 s-1 for cellobiose (mutant M424V, pH 4.8, 20°C); 19 s-1 for cellobiose (mutant A419T, pH 4.8, 20°C); 20 s-1 for cellobiose (mutant N4515S, pH 4.8, 20°C); 21 s-1 for lactose (mutant M424V, pH 4.8, 20°C); 21 s-1 for lactose (mutant N4515S, pH 4.8, 20°C); 26 s-1 for 4-nitrophenyl beta-D-glucopyranoside (mutant T371A, pH 4.8, 20°C); 40 s-1 for 4-nitrophenyl beta-D-glucopyranoside (mutant A419T, pH 4.8, 20°C); 40 s-1 for 4-nitrophenyl beta-D-glucopyranoside (mutant M424V, pH 4.8, 20°C); 47 s-1 for 4-nitrophenyl beta-D-glucopyranoside (mutant N4515S, pH 4.8, 20°C); 240 s-1 for cellobiose (mutant N4515S, pH 4.8, 90°C); 530 s-1 for lactose (mutant N4515S, pH 4.8, 90°C); 670 s-1 for cellobiose (wild-type, pH 4.8, 90°C); 1000 s-1 for 4-nitrophenyl beta-D-galactopyranoside (mutant N4515S, pH 4.8, 90°C); 1300 s-1 for lactose (wild-type, pH 4.8, 90°C); 1400 s-1 for 4-nitrophenyl beta-D-glucopyranoside (mutant N4515S, pH 4.8, 90°C); 1600 s-1 for 4-nitrophenyl beta-D-glucopyranoside (wild-type, pH 4.8, 90°C); 2400 s-1 for 4-nitrophenyl beta-D-galactopyranoside (wild-type, pH 4.8, 90°C)
kcat/KM: 0.18 mM-1 s-1 for lactose (mutant A419T, pH 4.8, 20°C); 0.22 mM-1 s-1 for lactose (mutant M424V, pH 4.8, 20°C); 0.22 mM-1 s-1 for lactose (mutant N4515S, pH 4.8, 20°C); 0.25 mM-1 s-1 for lactose (wild-type, pH 4.8, 20°C); 0.33 mM-1 s-1 for lactose (mutant T371A, pH 4.8, 20°C); 0.69 mM-1 s-1 for cellobiose (wild-type, pH 4.8, 20°C); 0.75 mM-1 s-1 for cellobiose (mutant A419T, pH 4.8, 20°C); 1 mM-1 s-1 for cellobiose (mutant N4515S, pH 4.8, 20°C); 1.1 mM-1 s-1 for cellobiose (mutant M424V, pH 4.8, 20°C); 1.4 mM-1 s-1 for cellobiose (mutant T371A, pH 4.8, 20°C); 2.4 mM-1 s-1 for lactose (mutant N4515S, pH 4.8, 90°C); 3.1 mM-1 s-1 for 4-nitrophenyl beta-D-galactopyranoside (mutant A419T, pH 4.8, 20°C); 3.4 mM-1 s-1 for 4-nitrophenyl beta-D-galactopyranoside (mutant M424V, pH 4.8, 20°C); 3.5 mM-1 s-1 for 4-nitrophenyl beta-D-galactopyranoside (mutant N4515S, pH 4.8, 20°C); 8.2 mM-1 s-1 for 4-nitrophenyl beta-D-galactopyranoside (mutant T371A, pH 4.8, 20°C); 11 mM-1 s-1 for lactose (wild-type, pH 4.8, 90°C); 13 mM-1 s-1 for 4-nitrophenyl beta-D-galactopyranoside (wild-type, pH 4.8, 20°C); 25 mM-1 s-1 for 4-nitrophenyl beta-D-glucopyranoside (wild-type, pH 4.8, 20°C); 31 mM-1 s-1 for 4-nitrophenyl beta-D-glucopyranoside (mutant A419T, pH 4.8, 20°C); 43 mM-1 s-1 for 4-nitrophenyl beta-D-glucopyranoside (mutant M424V, pH 4.8, 20°C); 43 mM-1 s-1 for 4-nitrophenyl beta-D-glucopyranoside (mutant N4515S, pH 4.8, 20°C); 45 mM-1 s-1 for 4-nitrophenyl beta-D-glucopyranoside (mutant T371A, pH 4.8, 20°C); 120 mM-1 s-1 for 4-nitrophenyl beta-D-galactopyranoside (mutant N4515S, pH 4.8, 90°C); 480 mM-1 s-1 for 4-nitrophenyl beta-D-galactopyranoside (wild-type, pH 4.8, 90°C); 1000 mM-1 s-1 for cellobiose (mutant N4515S, pH 4.8, 90°C); 1000 mM-1 s-1 for 4-nitrophenyl beta-D-glucopyranoside (mutant N4515S, pH 4.8, 90°C); 2400 mM-1 s-1 for cellobiose (wild-type, pH 4.8, 90°C); 3900 mM-1 s-1 for 4-nitrophenyl beta-D-glucopyranoside (wild-type, pH 4.8, 90°C)
Variants: A419T (159% of wild-type activity with 4-nitrophenyl beta-D-glucoside, 109% with 4-nitrophenyl beta-D-galactoside, 53% residual activity after 1 h at 106°C); I161V (110% of wild-type activity with 4-nitrophenyl beta-D-glucoside, 37% with 4-nitrophenyl beta-D-galactoside, 84% residual activity after 1 h at 106°C); I67T (110% of wild-type activity with 4-nitrophenyl beta-D-glucoside, 97% with 4-nitrophenyl beta-D-galactoside, 100% residual activity after 1 h at 106°C); K285R (155% of wild-type activity with 4-nitrophenyl beta-D-glucoside, 103% with 4-nitrophenyl beta-D-galactoside, 58% residual activity after 1 h at 106°C); K70R (175% of wild-type activity with 4-nitrophenyl beta-D-glucoside, 147% with 4-nitrophenyl beta-D-galactoside, 1% residual activity after 1 h at 106°C); M424V (199% of wild-type activity with 4-nitrophenyl beta-D-glucoside, 140% with 4-nitrophenyl beta-D-galactoside, 24% residual activity after 1 h at 106°C); N415S (259% of wild-type activity with 4-nitrophenyl beta-D-glucoside, 64% with 4-nitrophenyl beta-D-galactoside. 7.5fold increase in the ratio of 4-nitrophenyl beta-D-glucopyranoside/p-nitrophenyl beta-D-galactopyranoside hydrolysis, no decrease in thermostability); T371A (148% of wild-type activity with 4-nitrophenyl beta-D-glucoside, 149% with 4-nitrophenyl beta-D-galactoside, 14% residual activity after 1 h at 106°C); V211A (260% of wild-type activity with 4-nitrophenyl beta-D-glucoside, 151% with 4-nitrophenyl beta-D-galactoside, 1% residual activity after 1 h at 106°C)
Temperature optimum: 98 °C
Thermal stability: 106 °C (wild-type, 1 h, no loss of activity)

Perugino, G.; Trincone, A.; Giordano, A.; van der Oost, J.; Kaper, T.; Rossi, M.; Moracci, M. Activity of hyperthermophilic glycosynthases is significantly enhanced at acidic pH (2003), Biochemistry, 42, 8484-8493.
Organisms: Pyrococcus furiosus
Protein: celB (Q51723)
Substrates and products: 2,4-dinitrophenyl beta-D-glucopyranoside + H2O -> 2,4-dinitrophenol + D-glucopyranose; 2-nitrophenyl beta-D-galactopyranoside + H2O -> 2-nitrophenol + D-galactopyranose; 2-nitrophenyl beta-D-glucopyranoside + H2O -> 2-nitrophenol + D-glucopyranose; 2-nitrophenyl beta-D-xylopyranoside + H2O -> 2-nitrophenol + D-xylopyranose; 4-nitrophenyl beta-D-glucopyranoside + H2O -> 4-nitrophenol + D-glucopyranose; cellobiose + H2O -> 2 D-glucose
KM: 0.22 mM for 2-nitrophenyl beta-D-glucopyranoside (wild-type, pH 6.5, 65°C, presence of 2 M formate); 0.28 mM for 2-nitrophenyl beta-D-glucopyranoside (wild-type, pH 6.5, 65°C); 1.3 mM for 2-nitrophenyl beta-D-glucopyranoside (mutant E372A, pH 5.0, 65°C); 1.49 mM for 2-nitrophenyl beta-D-glucopyranoside (mutant E372A, pH 6.5, 65°C, presence of 2 M formate); 2.1 mM for 2-nitrophenyl beta-D-glucopyranoside (mutant E372A, pH 4.0, 65°C); 4.3 mM for 2-nitrophenyl beta-D-glucopyranoside (mutant E372A, pH 3.0, 65°C)
kcat: 0.45 s-1 for 2-nitrophenyl beta-D-glucopyranoside (mutant E372A, pH 5.0, 65°C); 3.9 s-1 for 2-nitrophenyl beta-D-glucopyranoside (mutant E372A, pH 6.5, 65°C, presence of 2 M formate); 6.7 s-1 for 2-nitrophenyl beta-D-glucopyranoside (mutant E372A, pH 4.0, 65°C); 47.6 s-1 for 2-nitrophenyl beta-D-glucopyranoside (mutant E372A, pH 3.0, 65°C); 1189 s-1 for 2-nitrophenyl beta-D-glucopyranoside (wild-type, pH 6.5, 65°C, presence of 2 M formate); 1797 s-1 for 2-nitrophenyl beta-D-glucopyranoside (wild-type, pH 6.5, 65°C)
kcat/KM: 0.3 mM-1 s-1 for 2-nitrophenyl beta-D-glucopyranoside (mutant E372A, pH 5.0, 65°C); 2.6 mM-1 s-1 for 2-nitrophenyl beta-D-glucopyranoside (mutant E372A, pH 6.5, 65°C, presence of 2 M formate); 3.1 mM-1 s-1 for 2-nitrophenyl beta-D-glucopyranoside (mutant E372A, pH 4.0, 65°C); 10.9 mM-1 s-1 for 2-nitrophenyl beta-D-glucopyranoside (mutant E372A, pH 3.0, 65°C); 5350 mM-1 s-1 for 2-nitrophenyl beta-D-glucopyranoside (wild-type, pH 6.5, 65°C, presence of 2 M formate); 6480 mM-1 s-1 for 2-nitrophenyl beta-D-glucopyranoside (wild-type, pH 6.5, 65°C)
Specific activity: 0.08 µmol/min/mg (mutant E372A, substrate 2-nitrophenyl beta-D-galactopyranoside, pH 3.0, 65°C); 0.28 µmol/min/mg (mutant E372A, substrate 2-nitrophenyl beta-D-xylopyranoside, pH 3.0, 65°C); 4.7 µmol/min/mg (mutant E372A, substrate 2-nitrophenyl beta-D-glucopyranoside, pH 3.0, 65°C); 8.3 µmol/min/mg (mutant E372A, substrate 2,4-dinitrophenyl beta-D-glucopyranoside, pH 3.0, 65°C); 66 µmol/min/mg (wild-type, substrate cellobiose, pH 3.0, 65°C); 75 µmol/min/mg (wild-type, substrate 2-nitrophenyl beta-D-xylopyranoside, pH 3.0, 65°C); 291 µmol/min/mg (wild-type, substrate 4-nitrophenyl beta-D-glucopyranoside, pH 3.0, 65°C); 320 µmol/min/mg (wild-type, substrate 2,4-dinitrophenyl beta-D-glucopyranoside, pH 3.0, 65°C); 534 µmol/min/mg (wild-type, substrate 2-nitrophenyl beta-D-glucopyranoside, pH 3.0, 65°C); 1049 µmol/min/mg (wild-type, substrate 2-nitrophenyl beta-D-galactopyranoside, pH 3.0, 65°C)
Variants: E386G (mutation in nucleophile residue E387, mutation completely abolishes activity under statndard conditions. The addition of 2 M sodium formate as an external nucleophile leads to the recovery of 8.40% activity with accumulation of oligosaccharides. At pH 3.0 and low concentrations of sodium formate buffer, the hyperthermophilic glycosynthase shows kcat values similar to those of the wild-type and 17fold higher than those observed at the usual reactivation conditions in 2 M sodium formate at pH 6.5)
Names used: CelB